Endoplasmic-Reticulum Calcium Depletion and Disease
Endoplasmic-Reticulum Calcium Depletion and Disease. Djalila Mekahli, et al. Cold Spring Harb Perspect Biol. 2011 Jun;3(6):a004317. PMC3098671, F2

The UPR. At a normal [Ca2+]ER the ER-stress sensors are scaffolded and inactivated by GRP78/BiP. Protein trafficking and quality-control mechanisms work normally. Polypeptides are translocated through Sec61 and glycosylated. This transport is facilitated by the molecular chaperone GRP78/BiP. Glucosidases then prepare the glycoprotein for binding to the ER lectins, calreticulin, and calnexin, whereas oxidoreductases catalyze disulfide-bond formation. ER-resident chaperones facilitate the proper folding of the nascent protein and prevent its aggregation. Further deglucosidation releases the ER lectins and once the protein is correctly folded and processed, the protein leaves the ER via the coat protein (COPII)-coated vesicles to the secretory pathway. Misfolded proteins, in contrast, associate with various chaperones, including GRP78/BiP, and are removed from the ER through ERAD. In contrast, when the [Ca2+]ER is chronically decreased, the function of chaperones becomes disturbed and unfolded proteins accumulate and act as a sponge for luminal GRP78/BiP. As a consequence, ER-stress sensors are devoid of GRP78/BiP and become activated, yielding early adaptive responses promoting survival (indicated in green) or late responses promoting apoptosis under conditions of severe or on-going ER stress (indicated in red). Ire1 undergoes dimerization and activation of its kinase and endoribonuclease activity, thereby splicing XBP1 mRNA and yielding a potent transcriptional activator that induces the expression of genes involved in ERAD, protein folding (like GRP78/BiP), and lipid synthesis. ATF6 goes to the Golgi compartment, where it is proteolytically cleaved to yield a cytosolic fragment (p50) that migrates to the nucleus and activates the transcription of UPR genes, like GRP78/BiP and CHOP. PERK dimerizes, autophosphorylates, and phosphorylates eIF2α, thereby suppressing its activity and reducing the rate of translation initiation, while increasing the rate of translation of ATF4, a potent transcription factor that augments the expression of genes involved in antioxidative stress, amino acid metabolism, and protein chaperoning. During on-going ER stress or irreparable ER damage, apoptotic pathways are activated. Ire1 phosphorylates JNK, leading to inhibition of Bcl-2 activity and activation of Bim, and recruits, releases, and activates procaspases in the cytosol. Induction of CHOP via XBP1, ATF6 or ATF4, down-regulates prosurvival Bcl-2-family members, increases prodeath proteins (like Bim) and ROS, and decreases the levels of glutathione, a ROS scavenger. In the presence of ROS, Ca2+ transfer to the mitochondria leads to the release of cytochrome c. The balance between proapoptotic and antiapoptotic Bcl-2-family members is disturbed, with activation of the intrinsic apoptotic pathway.

Possible Homo sapiens genes, matched automatically to the figure's text: ATF6, XBP1, EIF2A, ATF4, CHP1
